Curated chemical-gene interactions, Comparative Toxicogenomics Database
Organism: organism not stated

The compound results in decreased expression of protein:
- CNR1, CNR2, NAPEPLD (PMID 30553937)

The compound affects the expression of:
- EDN1, IL6, TNF (PMID 19637760)

The compound affects the expression of protein:
- FAAH, MGLL (PMID 30553937)

The compound results in increased expression of:
- FOSL1 (PMID 17616677)
- MMP1 (PMID 22739086)

The compound results in increased expression of protein:
- DAGLA (PMID 30553937)

The compound results in increased susceptibility to protein:
- IL1B (PMID 24076166)

Interactions in context:
- AHR protein inhibits the reaction [the compound results in increased abundance of Reactive Oxygen Species] (PMID 22273977)
- AHR protein results in decreased susceptibility to the compound (PMID 22273977)
- Carbocysteine inhibits the reaction [the compound promotes the reaction [IL1B protein results in increased expression of CXCL8 mRNA]] (PMID 24076166)
- the compound promotes the reaction [IL1B protein results in increased expression of CXCL8 mRNA] (PMID 24076166)
- the compound results in increased ubiquitination of and results in increased degradation of IFNAR1 protein modified form (PMID 18722370)
- Ellagic Acid inhibits the reaction [the compound results in increased expression of MMP1] (PMID 22739086)

Effects on cell and tissue processes:
- the compound affects cell cycle (PMID 18450646)
- the compound affects cell differentiation (PMID 18450646)
- the compound affects inflammatory response (PMID 24380835)

Compound: Tobacco Smoke Pollution (MeSH D014028)
